Organism: Arabidopsis thaliana (Mouse-ear cress)

Member: Pyridoxal 5'-phosphate synthase subunit PDX1.1, gene PDX11 (At2g38230), UniProt O80448, EC 4.3.3.6
  aldehydo-D-ribose 5-phosphate + D-glyceraldehyde 3-phosphate + L-glutamine = pyridoxal 5'-phosphate + L-glutamate + phosphate + 3 H2O + H(+) [RHEA:31507] PMID:17468224
  Location: Cytoplasm
  Function: Catalyzes the formation of pyridoxal 5'-phosphate from ribose 5-phosphate (RBP), glyceraldehyde 3-phosphate (G3P) and ammonia. The ammonia is provided by PDX2. Can also use ribulose 5-phosphate and dihydroxyacetone phosphate as substrates, resulting from enzyme-catalyzed isomerization of RBP and G3P, respectively. Also plays an indirect role in resistance to singlet oxygen-generating photosensitizers.
Member: Pyridoxal 5'-phosphate synthase subunit PDX1.3, gene PDX13 (At5g01410), UniProt Q8L940, EC 4.3.3.6
  aldehydo-D-ribose 5-phosphate + D-glyceraldehyde 3-phosphate + L-glutamine = pyridoxal 5'-phosphate + L-glutamate + phosphate + 3 H2O + H(+) [RHEA:31507] PMID:17468224
  Location: Cytoplasm. Cell membrane. Membrane
Member: Probable pyridoxal 5'-phosphate synthase subunit PDX2, gene PDX2 (At5g60540), UniProt Q8LAD0, EC 4.3.3.6, 3.5.1.2
  aldehydo-D-ribose 5-phosphate + D-glyceraldehyde 3-phosphate + L-glutamine = pyridoxal 5'-phosphate + L-glutamate + phosphate + 3 H2O + H(+) [RHEA:31507] PMID:17468224
  L-glutamine + H2O = L-glutamate + NH4(+) [RHEA:15889] PMID:17468224
  Location: Cytoplasm
  Function: Catalyzes the hydrolysis of glutamine to glutamate and ammonia as part of the biosynthesis of pyridoxal 5'-phosphate. The resulting ammonia molecule is channeled to the active site of PDX1. Involved in the indirect resistance to singlet oxygen-generating photosensitizers.

Pathway: pyridoxal 5'-phosphate biosynthesis (cofactor biosynthesis) in Arabidopsis thaliana (Mouse-ear cress).
